Type: protein
Organism: Homo sapiens

Curated causal relations that act on it:
- SIRT1 (NAD-dependent protein deacetylase sirtuin-1) up-regulates [this protein] by deacetylation.
  Evidence (PMID 22179316; Homo sapiens, neuron, brain): Sirt1 deacetylates and activates torc1
- MAP3K1 (Mitogen-activated protein kinase kinase kinase 1) up-regulates [this protein] by phosphorylation.
  Evidence (PMID 18784253; Homo sapiens): We report on the activation oftorc1through mekk1-mediated phosphorylation.
- AMPK (complex: PRKAB2, PRKAG1, PRKAA2, PRKAA1, PRKAG3, PRKAG2, PRKAB1) down-regulates [this protein] by phosphorylation.
  Evidence (PMID 21331044; Homo sapiens): Here we show that both ampk and calcineurin modulate longevity exclusively through post-translational modification of crtc-1, the sole c. elegans crtc. We demonstrate that crtc-1 is a direct ampk target.
- PRKAA1 (5'-AMP-activated protein kinase catalytic subunit alpha-1) down-regulates [this protein] by phosphorylation; acting in AMPK.
  Evidence (PMID 21331044; Homo sapiens): Here we show that both ampk and calcineurin modulate longevity exclusively through post-translational modification of crtc-1, the sole c. elegans crtc. We demonstrate that crtc-1 is a direct ampk target.
- SIK1 (Serine/threonine-protein kinase SIK1) down-regulates [this protein] by phosphorylation at Ser167 (MTPTQPEsFSSGSQD).
  Evidence (PMID 16817901; Homo sapiens): These results suggested that sik1 could phosphorylate all torcs and thereby repress their transactivation activities.

Regulated entity: CRTC1
Identifier: Q6UUV9
Protein name: CREB-regulated transcription coactivator 1